# yycS

Organism: Bacillus subtilis 168
Source: DBTBS 4.1

Genes
Genes Synonyms Direction Genome position Function COG ID
yycS
+ 4135351..4135764

 

Operon evidence: Northern blotting; upstream and downstream genes are on the opposite strand
Reference: BSORF

Promoters

No Data

Terminator

Terminator sequence Absolute position Position from stop codon Free energy [kcal/mol] Downstream of
ATAAAGCCGGCGTTCTGAGAACGTCCGGCTTTTTCTTTTACTTC
     >>>>>>>>>>   <<<<<<<<<<<
4135766..4135789
2..25
-17.4
yycS
